MNXR114082: hydroperoxyicosatetraenoate hydroxymutase

Reaction: a DiHODE (MNXM147012) = Hydroxyepoxyicosatrienoate (MNXM147986)
Not balanced or not checked.
Compounds:
- a DiHODE (MNXM147012; metacycM:DIHODE), C4H7O4, charge -1, SMILES CC[C@@H](OO)C(=O)[O-]
- Hydroxyepoxyicosatrienoate (MNXM147986; keggC:C20837)
EC numbers: 5.4.4.7 (hydroperoxy icosatetraenoate isomerase)

The same reaction in each source database:
- KEGG R10766 (hydroperoxyicosatetraenoate hydroxymutase): Hydroperoxyicosatetraenoate <=> Hydroxyepoxyicosatrienoate
- MetaCyc RXN-14947: an HpETE => a hydroxy epoxy icosatrienoate
